# Glutamate racemase (murI, b3967, UniProt P22634)

Organism: Escherichia coli K-12 MG1655
EC: 5.1.1.3
General function: Involved in racemase and epimerase activity, acting on amino acids and derivatives
Specific function: Provides the (R)-glutamate required for cell wall biosynthesis

## Reactions
L-Glutamate <=> D-Glutamic acid (R00260)
L-Glutamate => D-Glutamic acid (PMID 22102590)
L-Glutamic acid + L-Glutamate <=> D-Glutamic acid
 <=> 1.0 D-Glutamic acid <=> L-Glutamate
D-Glutamic acid <=> L-Glutamate

## Metabolites
D-Glutamic acid; L-Glutamate

## Gene Ontology
Function: amino-acid racemase activity; catalytic activity; glutamate racemase activity; isomerase activity; racemase and epimerase activity; racemase and epimerase activity, acting on amino acids and derivatives
Process: aminoglycan metabolic process; carbohydrate metabolic process; glycosaminoglycan metabolic process; metabolic process; peptidoglycan biosynthetic process; peptidoglycan metabolic process; polysaccharide metabolic process; primary metabolic process

## References
PMID 8265357, PMID 9278503, PMID 6297582, PMID 7028991, PMID 8098327, PMID 1355768, PMID 8093236, PMID 16738553